Butanoate metabolism
Source: KEGG, through Pathway Commons. Organism: Saccharomyces cerevisiae.
Linked maps: Alanine, aspartate and glutamate metabolism; Pyruvate metabolism; Vitamin B6 metabolism
The pairs below are inferred automatically from reactions and complexes. Any citations are for those, not for the pair itself.

Binary relations derived from the pathway's reactions:
- Each of (R)-acetoin, butane-2,3-dione is consumed under control of BDH2.
- Each of L-glutamic acid, gamma-aminobutyric acid is consumed under control of GAD1.
- (R)-acetoin is used to produce (R,R)-butane-2,3-diol, butane-2,3-dione.
- succinic acid is used to produce succinic semialdehyde.
- butanal is used to produce butan-1-ol.
- L-glutamic acid is used to produce gamma-aminobutyric acid.
- succinic semialdehyde is used to produce succinic acid [PMID 19300440].
- butane-2,3-dione is used to produce (R)-acetoin.
- gamma-aminobutyric acid is used to produce L-glutamic acid.
- butan-1-ol is used to produce butanal.
- pyruvic acid is used to produce 2-(1-hydroxyethyl)thiamine diphosphate, 2-acetyllactic acid, thiamine(1+) diphosphate.
- thiamine(1+) diphosphate is used to produce 2-(1-hydroxyethyl)thiamine diphosphate.
- 2-(1-hydroxyethyl)thiamine diphosphate is used to produce 2-acetyllactic acid, pyruvic acid, thiamine(1+) diphosphate.
- BDH2 controls production of (R)-acetoin, (R,R)-butane-2,3-diol, butane-2,3-dione.
- GAD1 controls production of L-glutamic acid, gamma-aminobutyric acid.
- carbon dioxide reacts with 2-(1-hydroxyethyl)thiamine diphosphate, gamma-aminobutyric acid.
- pyruvic acid reacts with 2-(1-hydroxyethyl)thiamine diphosphate, thiamine(1+) diphosphate.

Genes (2): BDH2, GAD1
Small molecules (14): (R)-acetoin; (R,R)-butane-2,3-diol; 2-(1-hydroxyethyl)thiamine diphosphate; 2-acetyllactic acid; L-glutamic acid; butan-1-ol; butanal; butane-2,3-dione; carbon dioxide; gamma-aminobutyric acid; pyruvic acid; succinic acid; succinic semialdehyde; thiamine(1+) diphosphate